Automatic matches of the figure's words to Homo sapiens gene names (unchecked): FGF2, FGFR1, CD200

Caption: Activation of FGFR leads to enhanced CD200 expression, which leads to subsequent activation of anti-inflammatory pathways via microglial CD200 receptor (CD200R) activation. This pathway may be disturbed in AD patients due to CD200 decrease by amyloid-β (Aβ), pathogen-associated molecular patterns (PAMPs), or damage-associated molecular patterns (DAMPs) recognized by microglia, leading to neuroinflammation-induced suppression of LTP, synaptic transmission and neuronal viability in AD brain.
Paper: Fibroblast growth factor-2 signaling in neurogenesis and neurodegeneration. Maya E. Woodbury, et al. J Neuroimmune Pharmacol. ;9(2):92-101. PMC4109802, F2
Pathway figure: Fibroblast growth factor-2 signaling in neurogenesis and neurodegeneration
